Caption: Protective effects of cold-induced saccharides at the subcellular level. The figure highlights the (putative) action sites of sugars accumulating during CS responses in higher plants cells. The grey dotted line refers to the proposed vesicular transport mechanism of fructans from the vacuole to the plasma membrane in fructan accumulating species (Valluru et al., ). The green dotted line refers to the possible roles of anthocyanins in CS protection. Anthocyanins are also imported in the vacuole through ABC class transporters (Francisco et al., ), where they can contribute in alleviating CS. The blue arrow represents the signaling pathway leading to the activation of CBFs. The biosynthesis and metabolic conversions of the sugars involved is oversimplified and represented by grey arrows. CBFs, C-repeat binding factors; GAs, gibberellins; GAox, GA oxidase; GolS, galactinol synthase; βAM, β-amylase; Suc, sucrose. Specific effects of different sugars/anthocyanins are highlighted in italic. Readers are referred to the figure legend and the text for further details.
Paper: Cold tolerance triggered by soluble sugars: a multifaceted countermeasure. Łukasz P. Tarkowski, et al. Front Plant Sci. 2015;6:203. PMC4396355, F1
Pathway figure: Protective effects of cold-induced saccharides at the subcellular level
